# retlirafusp alfa
Type: antibody, approved drug

Targets:
- programmed cell death 1 ligand 1 (antibody, binding, selective; human; PMID 36280870)
- TGFβ3 (fusion protein, binding; human; PMID 36280870)